MNXR155342: CPC8MM 2

Reaction: Cobalt-precorrin-8x (MNXM1092649) = Cobyrinate (MNXM741357)
Not balanced or not checked.

The same reaction in each source database:
- BiGG CPC8MM_2 (CPC8MM 2): 7 H+ + Cobyrinate = Cobalt-precorrin-8x
